[protein]-C-terminal L-amino acid-glycyl-phosphatidylserine + H2O = [protein]-C-terminal L-amino acid-glycine + a 1,2-diacyl-sn-glycero-3-phospho-L-serine
Rhea reaction RHEA:67576

Left side:
- [protein]-C-terminal L-amino acid-glycyl-phosphatidylserine: GENERIC:17326; reactive part C-terminal L-amino acid-(phosphatidylserine)-amidated glycine residue (CHEBI:172942)
- H2O [water]: CHEBI:15377; formula H2O, charge 0; SMILES O
Right side:
- [protein]-C-terminal L-amino acid-glycine: GENERIC:17324; reactive part C-terminal L-amino acid-glycine residue (CHEBI:172940)
- a 1,2-diacyl-sn-glycero-3-phospho-L-serine [3-sn-phosphatidyl-L-serine(1−)]: CHEBI:57262; formula C8H11NO10PR2, charge -1; SMILES *C(=O)OC[C@H](COP(=O)([O-])OC[C@H]([NH3+])C(=O)[O-])OC(*)=O
Reaction SMILES (left to right): *N[C@@H](*)C(=O)NCC(=O)N[C@@H](COP(=O)([O-])OC[C@@H](COC([1*])=O)OC([2*])=O)C(=O)[O-].[H]O[H]>>*N[C@@H](*)C(=O)NCC(=O)[O-].*C(=O)OC[C@H](COP(=O)([O-])OC[C@H]([NH3+])C(=O)[O-])OC(*)=O
Status: approved, chemically balanced.

Enzymes curated in Swiss-Prot (13 proteins, 9 organisms):
- Homo sapiens (Human): ATG4D, Cysteine protease ATG4D (Q86TL0; physiological direction left-to-right; experimental; PMID:33909989); ATG4B, Cysteine protease ATG4B (Q9Y4P1; physiological direction left-to-right; experimental; PMID:33909989)
- Bos taurus (Bovine): ATG4B, Cysteine protease ATG4B (Q6PZ03; physiological direction left-to-right; by similarity)
- Canis lupus familiaris (Dog) (Canis familiaris): ATG4D, Cysteine protease ATG4D (E2RDP2; physiological direction left-to-right; by similarity)
- Danio rerio (Zebrafish) (Brachydanio rerio): atg4b, Cysteine protease ATG4B (Q6DG88; physiological direction left-to-right; by similarity); atg4da, Cysteine protease atg4da (R4GER2; physiological direction left-to-right; by similarity)
- Gallus gallus (Chicken): ATG4B, Cysteine protease ATG4B (Q6PZ02; physiological direction left-to-right; by similarity)
- Mus musculus (Mouse): Atg4b, Cysteine protease ATG4B (Q8BGE6; physiological direction left-to-right; by similarity); Atg4d, Cysteine protease ATG4D (Q8BGV9; physiological direction left-to-right; by similarity)
- Rattus norvegicus (Rat): Atg4b, Cysteine protease ATG4B (A0A0G2QC33; physiological direction left-to-right; by similarity)
- Sus scrofa (Pig): ATG4D, Cysteine protease ATG4D (Q684M2; physiological direction left-to-right; by similarity)
- Xenopus laevis (African clawed frog): atg4b, Cysteine protease ATG4B (Q640G7; physiological direction left-to-right; by similarity); atg4d, Cysteine protease ATG4D (Q68FJ9; physiological direction left-to-right; by similarity)

Literature: PMID:33909989
